H2BC5 (Homo sapiens): relations recorded in Comparative Toxicogenomics Database
This database curates links between chemicals and genes. Its gene-to-gene pairs are inferred by rule, often only because both genes are linked to the same chemical, so the cited papers may not show a direct effect.

H2BC5 has its expression controlled by INS [PMID 28628672]; NOG [PMID 27188386].
H2BC5 is affected by (-)-demecolcine [PMID 23649840]; 1,1,1-Trichloro-2-(o-chlorophenyl)-2-(p-chlorophenyl)ethane [PMID 19371625]; 17beta-estradiol [PMID 17404688, 22574217, 23019147]; 2,3,7,8-tetrachlorodibenzodioxine [PMID 17101203, 20106945, 21632981]; 2-methylcholine [PMID 21179406]; 3-isobutyl-1-methyl-7H-xanthine [PMID 28628672]; 4-\{[(5,5,8,8-tetramethyl-5,6,7,8-tetrahydronaphthalen-2-yl)carbonyl]amino\}benzoic acid [PMID 16982809]; 5-aza-2'-deoxycytidine [PMID 23300844]; Arsenic Trioxide [PMID 25555879, 26705709]; Copper [PMID 20971185]; Enterolactone [PMID 19167446]; L-ascorbic acid [PMID 25555879]; Lactic Acid [PMID 30851411]; Licochalcone B [PMID 33647349]; N(alpha)-methyl-L-tryptophan [PMID 31054353]; N,N,N',N'-tetrakis(2-pyridylmethyl)ethylenediamine [PMID 19013360]; Nicotine [PMID 35929799]; Resveratrol [PMID 19167446, 19371625, 23557933]; Rosiglitazone [PMID 16982809]; T-2 toxin [PMID 31863870]; Vincristine [PMID 23649840]; acrylamide [PMID 32763439]; aflatoxin B1 [PMID 27153756]; all-trans-retinoic acid [PMID 7501971, 17185360, 17428788, 17761849, 17851529, 21934132 and 3 more]; antimycin A [PMID 33512557].
H2BC5 is affected by aristolochic acid A [PMID 33212167]; azathioprine [PMID 22623647]; belinostat [PMID 26272509, 27188386]; benzo[a]pyrene [PMID 20064835, 20106945, 21632981]; benzo[a]pyrene diol epoxide I [PMID 20382639]; berberine [PMID 27311644]; bis(2-chloroethyl) sulfide [PMID 25102026]; bisphenol A [PMID 19371625, 28628672, 29275510]; calcitriol [PMID 21592394]; cisplatin [PMID 23300844]; copper(II) sulfate [PMID 19549813]; coumestrol [PMID 19167446]; crocidolite asbestos [PMID 25351596]; curcumin [PMID 17999991]; cyclosporin A [PMID 20106945, 27989131]; decabromodiphenyl ether [PMID 24834073]; deguelin [PMID 33512557]; deoxynivalenol [PMID 31863870]; dexamethasone [PMID 28628672]; dorsomorphin [PMID 27188386]; doxorubicin [PMID 29803840]; entinostat [PMID 26272509, 27188386]; fenpyroximate [PMID 33512557]; formaldehyde [PMID 23649840]; genistein [PMID 19371625].
H2BC5 is affected by hydrogen peroxide [PMID 21179406]; indometacin [PMID 28628672]; iron dichloride [PMID 35984750]; isotretinoin [PMID 20436886]; mercury dibromide [PMID 26272509, 27188386]; methyl methanesulfonate [PMID 23649840]; methylisothiazolinone [PMID 31629900]; methylparaben [PMID 31745603]; p-chloromercuribenzoic acid [PMID 26272509, 27188386]; paracetamol [PMID 21420995]; perfluorooctanoic acid [PMID 36326898]; progesterone [PMID 17404688]; propionic acid [PMID 31526819]; pyrimidifen [PMID 33512557]; quercetin [PMID 21632981]; rotenone [PMID 33512557]; silicon dioxide [PMID 23806026, 25351596]; sodium arsenite [PMID 24516582]; sunitinib [PMID 31533062]; tebufenpyrad [PMID 33512557]; tert-butyl hydroperoxide [PMID 15336504]; testosterone [PMID 21592394]; thifluzamide [PMID 33512557]; trichostatin A [PMID 24935251, 26272509, 27188386]; troglitazone [PMID 19140230].
H2BC5 is affected by urethane [PMID 28818685]; valproic acid [PMID 24383497, 24935251, 25979313, 28001369, 29154799]; zearalenone [PMID 19371625]; zoledronic acid [PMID 24714768].